MNXR168339: reaction in the MetaNetX namespace

Reaction: UDP + beta-D-galactosyl-(1<->1')-sphinganine + H(+) = UDP-alpha-D-galactose + sphinganine
Mass and charge balanced.

The same reaction in each source database:
- Rhea 43408: sphinganine + UDP-alpha-D-galactose = beta-D-galactosyl-(1<->1')-sphinganine + UDP + H(+)
